Reaction: H2O + Methylamine + Amicyanin <-> NH3 + Formaldehyde + Reduced amicyanin (SABIO-RK)

Paracoccus denitrificans: methylamine dehydrogenase (amicyanin) (EC 1.4.9.1), mauA (P22619), mauB (P29894). Source: Factors which stabilize the methylamine dehydrogenase-amicyanin electron transfer protein complex revealed by site-directed mutagenesis (PMID 9335529).
  Amicyanin + Methylamine + H2O => NH3 + Formaldehyde + Reduced amicyanin; rate law Michaelis-Menten; pH 7.5, 30 °C; concentration(unknown compound) 1.6e-08 M, Km(Amicyanin) 1e-06 M
  H2O + Methylamine + Amicyanin => Formaldehyde + NH3 + Reduced amicyanin; rate law Michaelis-Menten; pH 7.5, 30 °C; concentration(unknown compound) 1.6e-08 M, Km(Amicyanin) 7.6e-05 M
  Methylamine + Amicyanin + H2O => Formaldehyde + NH3 + Reduced amicyanin; rate law Michaelis-Menten; pH 7.5, 30 °C; concentration(unknown compound) 1.6e-08 M, Km(Amicyanin) 3.1e-05 M
  Methylamine + H2O + Amicyanin => NH3 + Reduced amicyanin + Formaldehyde; rate law Michaelis-Menten; pH 7.5, 30 °C; Km(Amicyanin) 3e-06 M, concentration(unknown compound) 1.6e-08 M
  Methylamine + H2O + Amicyanin => Reduced amicyanin + NH3 + Formaldehyde; rate law Michaelis-Menten; pH 7.5, 30 °C; concentration(unknown compound) 1.6e-08 M, Km(Amicyanin) 9.8e-05 M
  Amicyanin + H2O + Methylamine => Reduced amicyanin + Formaldehyde + NH3; rate law Michaelis-Menten; pH 7.5, 30 °C; concentration(unknown compound) 1.6e-08 M, Km(Amicyanin) 2e-06 M
  Methylamine + Amicyanin + H2O => Formaldehyde + NH3 + Reduced amicyanin; rate law Michaelis-Menten; pH 7.5, 30 °C; Km(Amicyanin) 0.000151 M, concentration(unknown compound) 1.6e-08 M
  H2O + Amicyanin + Methylamine => Reduced amicyanin + Formaldehyde + NH3; rate law Michaelis-Menten; pH 7.5, 30 °C; concentration(unknown compound) 1.6e-08 M, Km(Amicyanin) 8e-06 M
  H2O + Amicyanin + Methylamine => Formaldehyde + Reduced amicyanin + NH3; rate law Michaelis-Menten; pH 7.5, 30 °C; Km(Amicyanin) 6.4e-05 M, concentration(unknown compound) 1.6e-08 M
  H2O + Methylamine + Amicyanin => Formaldehyde + NH3 + Reduced amicyanin; rate law Michaelis-Menten; pH 7.5, 30 °C; Km(Amicyanin) 5.9e-05 M, concentration(unknown compound) 1.6e-08 M
  Methylamine + Amicyanin + H2O => Formaldehyde + Reduced amicyanin + NH3; rate law Michaelis-Menten; pH 7.5, 30 °C; Km(Amicyanin) 7e-06 M, concentration(unknown compound) 1.6e-08 M
  Amicyanin + Methylamine + H2O => Formaldehyde + NH3 + Reduced amicyanin; rate law Michaelis-Menten; pH 7.5, 30 °C; concentration(unknown compound) 1.6e-08 M, Km(Amicyanin) 6e-05 M
  Methylamine + H2O + Amicyanin => Formaldehyde + Reduced amicyanin + NH3; rate law Michaelis-Menten; pH 7.5, 30 °C; Km(Amicyanin) 2.3e-05 M, concentration(unknown compound) 1.6e-08 M